One subsystem of hp26695 (BioModels MODEL2404260001), a genome-scale metabolic model of an unnamed organism: 11 reactions and 9 genes.
The model assigns no subsystems; reactions are grouped by the KEGG pathway of their KEGG reaction, so a group may be only a fragment of its pathway.

1. Biotin acetyl CoA carboxylase ligase, EC 6.2.1.11, 6.3.4.10, 6.3.4.11, 6.3.4.15, 6.3.4.9
   Biotin + ATP C10H12N5O13P3 -> Biotinyl 5 AMP + Diphosphate  (cytosol)
   Genes: HP1140
   KEGG R01074

2. Malonyl-coa methylation, EC 2.1.1.197
   S-Adenosyl-L-methionine + Malonyl-[acyl-carrier protein] -> Malonyl-ACP methyl ester + S-Adenosyl-L-homocysteine + 2 H+  (cytosol)
   Genes: HP1254
   KEGG R09543

3. Enoylglutaryl-ACP methyl ester reduction
   Enoylglutaryl-[acyl-carrier protein] methyl ester + H+ + NADPH -> Glutaryl-ACP methyl ester + NADP+  (cytosol)
   Genes: fabI
   KEGG R10118

4. Enoylglutaryl-ACP methyl ester C-acyltransferase decarboxylating
   Glutaryl-ACP methyl ester + Malonyl-[acyl-carrier protein] -> 3-Ketopimeloyl-ACP methyl ester + Acyl carrier protein + CO2  (cytosol)
   Genes: HP0558
   KEGG R10119

5. 6-carboxyhexanoate-CoA ligase, EC 3.1.1.85
   CoA + H2O + Pimeloyl-ACP methyl ester <-> Methanol + Acyl carrier protein + Pimeloyl-CoA  (cytosol)
   KEGG R09725

6. 8-amino-7-oxononanoate synthase, EC 2.3.1.47
   Pimeloyl-CoA + L-Alanine + H+ -> 8-Amino-7-oxononanoate + CO2 + CoA  (cytosol)
   Genes: HP0598
   KEGG R03210

7. Adenosylmethionine-8-amino-7-oxononanoate transaminase, EC 2.6.1.62
   8-Amino-7-oxononanoate + S-Adenosyl-L-methionine <-> S-Adenosyl-4-methylthio-2-oxobutanoate + 7,8-Diaminononanoate  (cytosol)
   Genes: bioA
   KEGG R03231

8. Dethiobiotin synthase, EC 6.3.3.3
   7,8-Diaminononanoate + ATP C10H12N5O13P3 + CO2 -> Dethiobiotin + ADP C10H12N5O10P2 + 3 H+ + Phosphate  (cytosol)
   Genes: bioD
   KEGG R03182

9. 3-Ketopimeloyl-ACP methyl ester reductase
   H+ + NADPH + 3-Ketopimeloyl-ACP methyl ester -> 3-Hydroxypimeloyl-ACP methyl ester + NADP+  (cytosol)
   Genes: HP0561
   KEGG R10116

10. 3-Hydroxypimeloyl-ACP methyl ester hydro-lyase
   3-Hydroxypimeloyl-ACP methyl ester -> Enoylpimeloyl-[acyl-carrier protein] methyl ester + H2O  (cytosol)
   Genes: fabZ
   KEGG R10121

11. Enoylpimeloyl-ACP methyl ester reduction
   Enoylpimeloyl-[acyl-carrier protein] methyl ester + H+ + NADPH -> Pimeloyl-ACP methyl ester + NADP+  (cytosol)
   Genes: fabI
   KEGG R10122

Subsystem: Biotin metabolism